Relations of Homo sapiens NEK3 in HumanCyc, through Pathway Commons
These relations were computed from reaction records, so a cited paper may support only one of the underlying steps.

NEK3 catalyses a step that follows the step catalysed by OGA [PMID 11788610].